MIR592 (Homo sapiens): relations recorded in Comparative Toxicogenomics Database

MIR592 is affected by benzo[a]pyrene [PMID 27901495]; doxorubicin [PMID 26842497]; paracetamol [PMID 22363424, 27397436, 28545106]; progesterone [PMID 22950660].